CLEC12B
Organism: Homo sapiens
Identifier: Q2HXU8
Protein name: C-type lectin domain family 12 member B

Regulation collected from pathway and interaction resources:
ADAM21 (Disintegrin and metalloproteinase domain-containing protein 21) acts on CLEC12B [Cellinker; PMID 32589946]
ILDR2 (Immunoglobulin-like domain-containing receptor 2) acts on CLEC12B [Cellinker; PMID 32589946]
E2F4 (Transcription factor E2F4) regulates transcription of CLEC12B [HTRIdb; PMID 17531812]

Intercellular roles and location: adhesion, cell adhesion, cell surface, extracellular, plasma membrane, receptor, transmembrane, transmembrane predicted